# CDK group

Organism: Homo sapiens
Source: Phospho.ELM

Substrates and sites (29):
- PSEN1 (presenilin 1): T354 RDSHLGPHRSTPESRAAVQEL; PMID 12056836
- AMPH (amphiphysin): S272 SPPEEPSPLPSPTASPNHTLA; S276 EPSPLPSPTASPNHTLAPASP; S285 ASPNHTLAPASPAPARPRSPS; PMID 11113134
- PPP1CA (protein phosphatase 1 catalytic subunit alpha): T320 SGLNPGGRPITPPRNSAKAKK; PMID 12202491
- FZR1 (fizzy and cell division cycle 20 related 1): S151 DGNDVSPYSLSPVSNKSQKLL; S163 VSNKSQKLLRSPRKPTRKISK; PMID 12560341
- PTPN1 (protein tyrosine phosphatase non-receptor type 1): S386 GGSLRGAQAASPAKGEPSLPE; PMID 8491187
- CDK16 (cyclin dependent kinase 16): S95 ASATSSDEVQSPVRVRMRNHP; PMID 12084709
- NES (nestin): T315 LLEAENSRLQTPGGGSKTSLS; T1299 DELGETLPDSTPLGFYLRSPT; PMID 12832492
- ESR1 (estrogen receptor 1): S104 LGGFPPLNSVSPSPLMLLHPP; S106 GFPPLNSVSPSPLMLLHPPPQ; PMID 10949034, 10428798
- CSNK2A1 (casein kinase 2 alpha 1): T344 MGSSSMPGGSTPVSSANMMSG; T360 NMMSGISSVPTPSPLGPLAGS; S362 MSGISSVPTPSPLGPLAGSPV; S370 TPSPLGPLAGSPVIAAANPLG; PMID 7592773
- LMNB1 (lamin B1): S23 SRAGGPTTPLSPTRLSRLQEK; S393 GEEERLKLSPSPSSRVTVSRA; PMID 2188730
- RBL2 (RB transcriptional corepressor like 2): S413 LTGVRYIKENSPCVTPVSTAT; T417 RYIKENSPCVTPVSTATHSLS; T642 DEICIAGSPLTPRRVTEVRAD; S662 DTGGLGRSITSPTTLYDRYSS; S688 TRRRLFVENDSPSDGGTPGRM; T694 VENDSPSDGGTPGRMPPQPLV; S1044 LSPYPFVRTGSPRRIQLSQNH; S1068 ISPHKNETMLSPREKIFYYFS; S1080 REKIFYYFSNSPSKRLREINS; T1097 EINSMIRTGETPTKKRGILLE; S1112 RGILLEDGSESPAKRICPENH; PMID 11157749
- DAB1 (DAB adaptor protein 1): S524 SPPTPAPRQSSPSKSSASHAS; S548 TDDIFEEGFESPSKSEEQEAP; PMID 12077184
- PPP1R1B (protein phosphatase 1 regulatory inhibitor subunit 1B): T75 KSKRPNPCAYTPPSLKAVQRI; PMID 10604473
- TP53 (tumor protein p53): S33 WKLLPENNVLSPLPSQAMDDL; PMID 9372954
- SYN1 (synapsin I): S551 GAPPAARPPASPSPQRQAGPP; PMID 8702879
- SRC (SRC proto-oncogene, non-receptor tyrosine kinase): S75 GGFNSSDTVTSPQRAGPLAGG; PMID 10544291
- KIF11 (kinesin family member 11): T926 DLKLDIPTGTTPQRKSYLYPS; PMID 9235942, 8548803
- MAP2K1 (mitogen-activated protein kinase kinase 1): T286 GCQVEGDAAETPPRPRTPGRP; PMID 11684694
- STMN1 (stathmin 1): S38 SKESVPEFPLSPPKKKDLSLE; PMID 8325881
- DNM1 (dynamin 1): S774 QVQSVPAGRRSPTSSPTPQRR; S778 VPAGRRSPTSSPTPQRRAPAV; PMID 12855954
- RAB4A (RAB4A, member RAS oncogene family): S199 YGDAALRQLRSPRRAQAPNAQ; PMID 1425574
- ENSP00000357225: S91 STTDSSRAPSSPRPPGSTSHC; PMID 10995546
- MYOD1 (myogenic differentiation 1): S200 EHYSGDSDASSPRSNCSDGMM; PMID 9710583
- CSNK2B (casein kinase 2 beta): S209 LQLQAASNFKSPVKTIR; PMID 7578274, 1939094, 12551973
- PAK1 (p21 (RAC1) activated kinase 1): T212 TRSVIEPLPVTPTRDVATSPI; PMID 11604394
- GRIN2A (glutamate ionotropic receptor NMDA type subunit 2A): S1232 PTYSGHFTMRSPFKCDACLRM; PMID 11675505
- RB1 (RB transcriptional corepressor 1): S249 YKTAVIPINGSPRTPRRGQNR; T252 AVIPINGSPRTPRRGQNRSAR; T373 DEEVNVIPPHTPVRTVMNTIQ; S807 LRIPGGNIYISPLKSPYKISE; S811 GGNIYISPLKSPYKISEGLPT; PMID 1756735
- MAPT (microtubule associated protein tau): S519 GDRSGYSSPGSPGTPGSRSRT; T522 SGYSSPGSPGTPGSRSRTPSL; T529 SPGTPGSRSRTPSLPTPPTRE; T534 GSRSRTPSLPTPPTREPKKVA; T548 REPKKVAVVRTPPKSPSSAKS; S552 KVAVVRTPPKSPSSAKSRLQT; T690 VPGGGNKKIETHKLTFRENAK; S713 TDHGAEIVYKSPVVSGDTSPR; S721 YKSPVVSGDTSPRHLSNVSST; PMID 12226093, 11181841, 2387894, 12387894, 9735171
- LMNA (lamin A/C): T19 ATRSGAQASSTPLSPTRITRL; S22 SGAQASSTPLSPTRITRLQEK; PMID 7915280
